MNXR205998: reaction in the MetaNetX namespace

Reaction: D-glucuronate (MNXM1105765) + losartan (MNXM1108372) + H(+) (MNXM1) = Losartan-N1-glucuronide (MNXM744774) + H2O (WATER)
Mass and charge balanced.

The same reaction in each source database:
- VMH LSTN1GLUC_GLCAASE: Water + Losartan-N1-glucuronide => h + D-glucuronate + Losartan
- VMH LSTN1GLUC_GLCAASEe: Water + Losartan-N1-glucuronide => D-glucuronate + h + Losartan
- VMH LSTN1GLUC_GLCAASEepp: Water + Losartan-N1-glucuronide => D-glucuronate + h + Losartan
